Pentose phosphate pathway in Thermus thermophilus (strain ATCC 27634 / DSM 579 / HB8)

Class: Carbohydrate degradation

Sub-pathway: D-ribose 5-phosphate from D-ribulose 5-phosphate (non-oxidative stage)
Step 1 of 1: Ribose-5-phosphate isomerase A, gene rpiA (TTHA1299), UniProt Q5SIR5, EC 5.3.1.6
  aldehydo-D-ribose 5-phosphate = D-ribulose 5-phosphate [RHEA:14657]
  Evidence for the pathway: by sequence model

Sub-pathway: D-glyceraldehyde 3-phosphate and beta-D-fructose 6-phosphate from D-ribose 5-phosphate and D-xylulose 5-phosphate (non-oxidative stage)
Step 2 of 3: Transaldolase, gene tal (TTHA1066), UniProt Q5SJE8, EC 2.2.1.2
  D-sedoheptulose 7-phosphate + D-glyceraldehyde 3-phosphate = D-erythrose 4-phosphate + beta-D-fructose 6-phosphate [RHEA:17053]
  Location: Cytoplasm
  Evidence for the pathway: by sequence model
